# IFI44
Organism: Homo sapiens
Identifier: Q8TCB0
Protein name: Interferon-induced protein 44

Regulation collected from pathway and interaction resources:
- Signalling regulators without a cited paper, each activates IFI44: GAST [Wang]

Intercellular roles and location: intracellular